Pathway: adenosylcobalamin biosynthesis
Organism: Burkholderia cenocepacia (strain HI2424)

Class: Cofactor biosynthesis

Sub-pathway: cob(II)yrinate a,c-diamide from sirohydrochlorin (anaerobic route)
Step 6 of 10: Cobalt-precorrin-5B C(1)-methyltransferase, gene cbiD (Bcen2424_1676), UniProt A0K7F1, EC 2.1.1.195
  Co-precorrin-5B + S-adenosyl-L-methionine = Co-precorrin-6A + S-adenosyl-L-homocysteine [RHEA:26285]
  Function: Catalyzes the methylation of C-1 in cobalt-precorrin-5B to form cobalt-precorrin-6A.
  Evidence for the pathway: by sequence model
